NhaR regulon
Shewanella loihica PV-4, RegPrecise 3

Biological process: Osmotic stress response
Effector: Potassium ion
Regulator family: LysR
Regulator locus tag: Shew_1044
Regulog: NhaR - Shewanellaceae
Regulator type: Transcription factor
Regulation mode: activator
Size: 3 genes in 1 operons
Method: comparative genomics reconstruction; positions are relative to the first gene's start codon

Regulated operons:
Operon nhaA-SO1337-nhaR
  Site: CCTCGGAATTACCGATG at -97 (score 5.6)
  nhaA (Shew_1042): Na+/H+ antiporter NhaA
  SO1337 (Shew_1043): hypothetical protein
  nhaR (Shew_1044): Transcriptional activator of sodium-proton antiporter, LysR family
